RHEA:47416: alpha,alpha-trehalose synthase

Enzyme classification: EC 2.4.1.245, alpha,alpha-trehalose synthase
Equation: an NDP-alpha-D-glucose + D-glucose = alpha,alpha-trehalose + a ribonucleoside 5'-diphosphate + H(+)
Left side:
- an NDP-alpha-D-glucose [NDP-α-D-glucose(2−)]: CHEBI:76533; formula C11H19O15P2R, charge -2; SMILES *[C@@H]1O[C@H](COP(=O)([O-])OP(=O)([O-])O[C@H]2O[C@H](CO)[C@@H](O)[C@H](O)[C@H]2O)[C@@H](O)[C@H]1O
- D-glucose [D-glucopyranose]: CHEBI:4167; formula C6H12O6, charge 0; SMILES OC[C@H]1OC(O)[C@H](O)[C@@H](O)[C@@H]1O
Right side:
- alpha,alpha-trehalose [α,α-trehalose]: CHEBI:16551; formula C12H22O11, charge 0; SMILES OC[C@H]1O[C@H](O[C@H]2O[C@H](CO)[C@@H](O)[C@H](O)[C@H]2O)[C@H](O)[C@@H](O)[C@@H]1O
- a ribonucleoside 5'-diphosphate [nucleoside 5'-diphosphate(3−)]: CHEBI:57930; formula C5H8O10P2R, charge -3; SMILES *[C@@H]1O[C@H](COP(=O)([O-])OP(=O)([O-])[O-])[C@@H](O)[C@H]1O
- H(+) [hydron]: CHEBI:15378; formula H, charge 1; SMILES [H+]
Reaction SMILES (left to right): *[C@@H]1O[C@H](COP(=O)([O-])OP(=O)([O-])O[C@H]2O[C@H](CO)[C@@H](O)[C@H](O)[C@H]2O)[C@@H](O)[C@H]1O.OC[C@H]1OC(O)[C@H](O)[C@@H](O)[C@@H]1O>>OC[C@H]1O[C@H](O[C@H]2O[C@H](CO)[C@@H](O)[C@H](O)[C@H]2O)[C@H](O)[C@@H](O)[C@@H]1O.*[C@@H]1O[C@H](COP(=O)([O-])OP(=O)([O-])[O-])[C@@H](O)[C@H]1O.[H+]
Status: approved, chemically balanced.
Gene Ontology function: GO:0102986 trehalose synthase activity
Cross-references: KEGG R10525; MetaCyc RXN-9603
General form of 1 reaction(s):
- ADP-alpha-D-glucose + D-glucose = alpha,alpha-trehalose + ADP + H(+) (RHEA:25408)

Enzymes curated in Swiss-Prot (4 proteins, 4 organisms):
- Pyrococcus horikoshii (strain ATCC 700860 / DSM 12428 / JCM 9974 / NBRC 100139 / OT-3): treT, Trehalose synthase (O58762; experimental; PMID:15737605)
- Rubrobacter xylanophilus (strain DSM 9941 / JCM 11954 / NBRC 16129 / PRD-1): treT, Trehalose synthase (Q1ARU5; experimental; PMID:18835983)
- Thermococcus litoralis (strain ATCC 51850 / DSM 5473 / JCM 8560 / NS-C): treT, Trehalose synthase (Q7LYW5; experimental; PMID:15364950)
- Pyrococcus furiosus (strain ATCC 43587 / DSM 3638 / JCM 8422 / Vc1): treT, Trehalose synthase (Q9HH00)

Literature: PMID:15737605, PMID:20888836, PMID:18483808, PMID:15364950, PMID:18835983
